Kinetic measurements of one enzymatic reaction
Bacillus subtilis: Thiolester hydrolases (EC 3.1.2), srfAD (Q08788). Source: Characterization of the surfactin synthetase C-terminal thioesterase domain as a cyclic depsipeptide synthase (PMID 12416979).
  forward direction

Reaction: H2O + N-[(R)-3-Hydroxybutyryl]-L-glutamyl-L-leucyl-2,3-diaminopropionyl-L-valyl-L-aspartyl-D-leucyl-L-leucyl-N-acetylcysteamine thioester <-> N-Acetylcysteamine + N-[(R)-3-Hydroxybutyryl]-L-glutamyl-L-leucyl-2,3-diaminopropionyl-L-valyl-L-aspartyl-D-leucyl-L-leucine (SABIO-RK)
MetaNetX Reaction: MNXR132354